MNXR132811: histone deacetylase

Reaction: acetate (MNXM26) + histone (MNXM94345) = Histone N6-acetyl-L-lysine (MNXM4614) + H2O (WATER)
Not balanced or not checked.
Compounds:
- acetate (MNXM26; chebi:30089), C2H3O2, charge -1, SMILES CC(=O)[O-]
- histone (MNXM94345; chebi:15358)
- Histone N6-acetyl-L-lysine (MNXM4614; keggC:C01997), C9H15N3O3*2, charge 0, SMILES [*]NC(=O)[C@H](CCCCNC(C)=O)NC([*])=O
- H2O (WATER; mnx:WATER), H2O, charge 0, SMILES [H]O[H]
EC numbers: 3.5.1; 3.5.1.98 (histone deacetylase)

The same reaction in each source database:
- SABIO-RK 6605: H2O + Acetylhistone = Acetate + Histone
